Caption: Endocytosis of transporter versus apical cargoes in A. nidulans. Model highlighting the endocytic process of transporters and apical membrane cargoes in a growing hyphal tip of A. nidulans. After reaching the PM, apical cargoes diffuse laterally to the actin-enriched collar region where they undergo AP-2-dependent, but clathrin-independent, endocytosis with the involvement of several endocytosis-related proteins (SagA, SlaB). Endocytic vesicles fuse to sorting endosomes (SEs) and from there undergo retrograde traffic to late-Golgi cisternae and then travel via AP-1/clathrin-coated vesicles to the SPK and finally to the PM. This model does not exclude (not shown) that a fraction of apical cargoes could be sorted directly to vacuoles to undergo degradation. The ongoing recycling process of apical cargoes ensures constant polarity maintenance and polar cell tip growth. Transporters, which are not polarly localized at the PM, are not cargoes of the AP-2 pathway, but instead follow α-arrestin- and clathrin-dependent endocytosis. Specifically, as a response to physiological or stress signals, transporters are recognized and ubiquitinated by HulA ubiquitin ligase, assisted by α-arrestin adaptors (ArtA). Internalization takes place by a clathrin-dependent, but AP-2 independent, pathway with the recruitment of several endocytosis-related proteins (e.g., SagA, SlaB), followed by sorting into early endosomes (EEs) and eventually degradation to multivesicular bodies (MVBs) [].
Paper: Life and Death of Fungal Transporters under the Challenge of Polarity. Sofia Dimou, et al. Int J Mol Sci. 2020 Aug;21(15):5376. PMC7432044, Figure 3
Pathway figure: Endocytosis of transporter versus apical cargoes in A
